5-Chloro-2-hydroxymuconic semialdehyde (cpd04364) in ModelSEED biochemistry

formula C6H4ClO4, charge -1, mass 175.0; SMILES O=C/C(Cl)=C\C=C(\O)C(=O)[O-]; InChIKey BCEOKDQALORSLH-GRSRPBPQSA-M

KEGG C07089

Formed in:
- O2 + 4-Chlorocatechol => H+ + 5-Chloro-2-hydroxymuconic semialdehyde (rxn03706, EC 1.13.11.2)
Consumed in:
- H+ + 5-Chloro-2-hydroxymuconic semialdehyde <=> Cl- + 2-Hydroxymuconic semialdehyde (rxn03795, EC 1.97.1.-)